MNXR105659: Y+LAT2 Utilized transport

Reaction: Na(+) [side 1] + glycine [side 2] + L-methionine [side 1] = Na(+) [side 2] + glycine [side 1] + L-methionine [side 2]
Mass and charge balanced. Transport between compartments.
Compounds:
- Na(+) (MNXM27; chebi:29101), Na, charge 1, SMILES [Na+]
- glycine (MNXM29; chebi:57305), C2H5NO2, charge 0, SMILES [NH3+]CC(=O)[O-]
- L-methionine (MNXM738804; chebi:57844), C5H11NO2S, charge 0, SMILES CSCC[C@H]([NH3+])C(=O)[O-]

The same reaction in each source database:
- BiGG r1732 (Y+LAT2 Utilized transport): L-Methionine [cytosol] + Sodium [cytosol] + Glycine [extracellular] = Glycine [cytosol] + L-Methionine [extracellular] + Sodium [extracellular]
- VMH r1732: Sodium [extracellular] + Glycine [cytosol] + L-methionine [extracellular] => Sodium [cytosol] + Glycine [extracellular] + L-methionine [cytosol]
